25-hydroxycholesterol
Mesocricetus auratus, Comparative Toxicogenomics Database, MeSH C007997

Interactions in context:
- [geraniol co-treated with 25-hydroxycholesterol] inhibits the reaction [Lovastatin results in increased expression of HMGCR mRNA] (PMID 12514264)
- [geraniol co-treated with 25-hydroxycholesterol] inhibits the reaction [Lovastatin results in increased expression of HMGCR protein] (PMID 12514264)
- [Limonene co-treated with 25-hydroxycholesterol] inhibits the reaction [Lovastatin results in increased expression of HMGCR mRNA] (PMID 12514264)
- [Limonene co-treated with 25-hydroxycholesterol] inhibits the reaction [Lovastatin results in increased expression of HMGCR protein] (PMID 12514264)
- [Mevalonic Acid co-treated with 25-hydroxycholesterol] inhibits the reaction [Lovastatin results in increased expression of HMGCR mRNA] (PMID 12514264)
- [Mevalonic Acid co-treated with 25-hydroxycholesterol] inhibits the reaction [Lovastatin results in increased expression of HMGCR protein] (PMID 12514264)
- [perillyl alcohol co-treated with 25-hydroxycholesterol] inhibits the reaction [Lovastatin results in increased expression of HMGCR mRNA] (PMID 12514264)
- [perillyl alcohol co-treated with 25-hydroxycholesterol] inhibits the reaction [Lovastatin results in increased expression of HMGCR protein] (PMID 12514264)
